Reaction: H(+) (MNXM1) [side 1] + ADP (MNXM40333) [side 1] + Jadomycin B (MNXM738469) [side 2] + phosphate (MNXM9) [side 1] = ATP (MNXM3) [side 1] + Jadomycin B (MNXM738469) [side 1] + H2O (WATER) [side 1]
Mass and charge balanced. Transport between compartments.
Compounds:
- H(+) (MNXM1; mnx:PROTON), H, charge 1, SMILES [H+]
- ADP (MNXM40333; chebi:456216), C10H12N5O10P2, charge -3, SMILES NC1=NC=NC2=C1N=CN2[C@@H]1O[C@H](COP(=O)([O-])OP(=O)([O-])[O-])[C@@H](O)[C@H]1O
- Jadomycin B (MNXM738469; keggC:C12395), C30H31NO9, charge 0, SMILES CC[C@H](C)[C@H]1C(=O)O[C@H]2C3=C(C(O)=CC(C)=C3)C3=C(C(=O)C4=C(O[C@H]5C[C@@H](O)[C@@H](O)[C@H](C)O5)C=CC=C4C3=O)N12
- phosphate (MNXM9; chebi:43474), HO4P, charge -2, SMILES [H]OP(=O)([O-])[O-]
- ATP (MNXM3; chebi:30616), C10H12N5O13P3, charge -4, SMILES NC1=NC=NC2=C1N=CN2[C@@H]1O[C@H](COP(=O)([O-])OP(=O)([O-])OP(=O)([O-])[O-])[C@@H](O)[C@H]1O
- H2O (WATER; mnx:WATER), H2O, charge 0, SMILES [H]O[H]

The same reaction in each source database:
- ModelSEED: H2O [inside] + ATP [inside] + Jadomycin B [inside] = ADP [inside] + Phosphate [inside] + H+ [inside] + Jadomycin B [outside]

Names: xenobiotic-transporting ATPase; 3.6.3.44-RXN.ce.metaexp.CPD-12934_CPD-12934; ATP phosphohydrolase (steroid-exporting); ATP phosphohydrolase (xenobiotic-exporting); MDR protein; P-glycoprotein; PDR protein; multidrug-resistance protein; pleiotropic-drug-resistance protein; steroid-transporting ATPase
EC numbers: 3.6.3.44 (Transferred entry: 7.6.2.2)
Source identifiers: ModelSEED rxn18715
MetaNetX MNXR175018
